# Adenine ribonucleotide biosynthesis, IMP => ADP,ATP
KEGG module M00049
Class: Pathway modules > Nucleotide metabolism > Purine metabolism

## Reaction steps
1) IMP => N6-(1,2-Dicarboxyethyl)-AMP. GTP + IMP + L-Aspartate <=> GDP + Orthophosphate + N6-(1,2-Dicarboxyethyl)-AMP (R01135, EC 6.3.4.4); catalysed by adenylosuccinate synthase (purA, ADSS, K01939). Genes: human ADSS1, ADSS2; budding yeast ADE12; Arabidopsis ADSS; E. coli purA.
2) N6-(1,2-Dicarboxyethyl)-AMP => AMP. N6-(1,2-Dicarboxyethyl)-AMP <=> Fumarate + AMP (R01083, EC 4.3.2.2); catalysed by adenylosuccinate lyase (purB, ADSL, K01756). Genes: human ADSL; budding yeast ADE13; Arabidopsis AT1G36280, AT4G18440; E. coli purB.
3) AMP => ADP. ATP + AMP <=> 2 ADP (R00127, EC 2.7.4.3); catalysed by adenylate kinase (adk, AK, K00939), adenylate kinase (AK6, FAP7, K18532), adenylate/nucleoside-diphosphate kinase (AK9, K18533). Genes: human 100507855, AK7, AK8, AK1, AK2, AK4, AK5, 390877, AK6, AK9; budding yeast ADK1, FAP7; Arabidopsis ADK, AT2G39270, AT3G01820, AT5G35170, AMK2, AT5G50370, ADK1, AAK6; E. coli adk. Alternatively: Nucleoside triphosphate + AMP <=> NDP + ADP (R00333, EC 2.7.4.10); catalysed by nucleoside-triphosphate--adenylate kinase (AK3, K00944). Genes: human AK3; budding yeast ADK2.
4) ADP => ATP. ATP + NDP <=> ADP + Nucleoside triphosphate (R00331, EC 2.7.4.6); catalysed by nucleoside-diphosphate kinase (ndk, NME, K00940), adenylate/nucleoside-diphosphate kinase (AK9, K18533). Genes: human NME6, NME7, NME1, NME2, NME3, NME4, NME1-NME2, NME5, AK9; budding yeast YNK1; Arabidopsis NDPK1, NDPK3, AT4G23900, NDPK2; E. coli ndk.

## Required orthologs, block by block
1) adenylosuccinate synthase (purA, ADSS, K01939)
2) adenylosuccinate lyase (purB, ADSL, K01756)
3) adenylate kinase (adk, AK, K00939) or adenylate kinase (AK6, FAP7, K18532) or adenylate/nucleoside-diphosphate kinase (AK9, K18533) or nucleoside-triphosphate--adenylate kinase (AK3, K00944)
4) nucleoside-diphosphate kinase (ndk, NME, K00940)

## Logical definition
K01939 K01756 (K00939,K18532,K18533,K00944) K00940

## Organisms with the complete set
- 9947 genomes: Bacteria 8180, Animals 813, Archaea 413, Fungi 185, Plants 168, Other 137, Protists 51
- Including Homo sapiens (human), Mus musculus (house mouse), Drosophila melanogaster (fruit fly), Caenorhabditis elegans (nematode), Saccharomyces cerevisiae (budding yeast), Arabidopsis thaliana (thale cress), Escherichia coli K-12 MG1655, Bacillus subtilis subsp. subtilis 168

## Pathways
- Purine metabolism (map00230)
- Metabolic pathways (map01100)
- Nucleotide metabolism (map01232)
- Biosynthesis of cofactors (map01240)
